References for The Synthetic Potassium Ion Channel (SPIC) Family (TC 1.D.204)

Xin, P., L. Xu, W. Dong, L. Mao, J. Guo, J. Bi, S. Zhang, Y. Pei, and C.P. Chen. (2022). Synthetic K Channels Constructed by Rebuilding the Core Modules of Natural K Channels in an Artificial System. Angew Chem Int Ed Engl e202217859. [Epub: Ahead of Print]